Pathway figure: Metabolic engineering of Corynebacterium crenatium for enhancing production of higher alcohols
Paper: Metabolic engineering of Corynebacterium crenatium for enhancing production of higher alcohols. Haifeng Su, et al. Sci Rep. 2016;6:39543. PMC5172369, F1
Candidate Homo sapiens genes, from OCR of the figure and alias matching: ALDH7A1, PDE2A, PDE9A, PDE10A, PDE11A, PDE1A, PDE1B, PDE1C, PDE3A, PDE3B, PDE4A, PDE4B, PDE4C, PDE4D, PDE6A, PDE6B, PDE6C, PDE7A, PDE7B, PDE8A, PDE8B, ADH6, CD7, PRRC2A, CD8A, CD8B, DLEU2, DLEU1, PES1, C5

Caption: CHA1, ILV1: L-serine/L-threonine ammonia-lyase, IRC15: dihydrolipoamide dehydrogenase, LPD1: dihydrolipoyl dehydrogenase, LEU2: 3-isopropylmalate dehydrogenase, ILV1: L-serine/L-threonine ammonia-lyase, ILV2: acetolactate synthase, ILV5: ketol-acid reductoisomerase. ILV3: dihydroxy-acid dehydratase, BAT1: branched-chain-amino-acid transaminase, BAT2: branched-chain amino acid aminotransferase, LEU4: 2-isopropylmalate synthase, LEU1: 3-isopropylmalate dehydratase, IRC15: dihydrolipoamide dehydrogenase, LPD1: dihydrolipoyl dehydrogenase, CAN1: arginine permease, ARO10: phenylpyruvate PDC1:decarboxylase pyruvate decarboxylase 1, PDC2: pyruvate decarboxylase 2, PDC5: pyruvate decarboxylase 5, PDC6: pyruvate decarboxylase 6, ADH1: alcohol dehydrogenase 1, ADH2: alcohol dehydrogenase 2, ADH6: alcohol dehydrogenase 6, SFA1: bifunctional alcohol dehydrogenase/S-(hydroxymethyl)glutathione dehydrogenase, AAD3, AAD 4: Oxidoreductases. AAD6: putative aryl-alcohol dehydrogenase 6, AAD10: putative aryl-alcohol dehydrogenase 10.
